whiB2 regulon
Mycobacterium tuberculosis H37Rv, Abasy Atlas

Regulator gene: transcriptional regulator WhiB2

Activated targets (3):
- Rv2331, hypothetical protein: weak evidence
- Rv3587c, membrane protein: weak evidence
- sepF, cell division protein SepF: weak evidence

Targets with no stated sign (9):
- ppe44, PPE family protein PPE44: weak evidence
- Rv2331A, hypothetical protein: weak evidence
- Rv2137c, hypothetical protein: weak evidence
- lppL, lipoprotein LppL: weak evidence
- rsmA, anti-sigma-M factor RsmA: weak evidence
- Rv2148c, hypothetical protein: weak evidence
- lppW, alanine-rich lipoprotein LppW: weak evidence
- uppP, undecaprenyl-diphosphatase: weak evidence
- Rv1584c, phage protein: weak evidence
